Gsg1l (MGI:MGI:2685483)
Organism: Mus musculus
Type: Gene Ontology causal activity model

Annotated activities:
- Gsg1l has no recorded molecular function [no data found: GO_REF:0000015]
- Gsg1l acts causally upstream of or within regulation of AMPA receptor activity [sequence orthology: GO_REF:0000008]
Other statements:
- Gsg1l (located in asymmetric synapse (part of hippocampus)) [direct assay: PMID 22632720]